GMP synthase [glutamine-hydrolyzing] (GMPS, UniProt P49915)

Organism: Homo sapiens
EC: 6.3.5.2
Copies in the complex: 2

Reactions catalysed:
Adenosine triphosphate + Xanthylic acid + Ammonia => Adenosine monophosphate + Pyrophosphate + Guanosine monophosphate
Thioxanthine monophosphate + L-Glutamine + Water + Adenosine triphosphate => 6-Thioguanosine monophosphate + Adenosine monophosphate + Pyrophosphate
Adenosine triphosphate + Xanthylic acid + Water + L-Glutamine => Adenosine monophosphate + Pyrophosphate + L-Glutamic acid + Guanosine monophosphate

Function:
Involved in the de novo synthesis of guanine nucleotides which are not only essential for DNA and RNA synthesis, but also provide GTP, which is involved in a number of cellular processes important for cell division.